Possible Homo sapiens genes, matched automatically to the figure's text: HGF, GRB2, PTEN, MTOR

Caption: Hepatocyte growth factor/mesenchymal epithelial transition factor and phosphoinositide 3-kinase/Akt/mammalian target of rapamycin pathway, and their inhibitors evaluated in gastric cancer patients. HGF: Hepatocyte growth factor; cMET: Mesenchymal epithelial transition factor; GAB1: Grb2-associated binder 1; GRB2: Growth factor-bound protein 2; PI3K: Phosphoinositide 3-kinase; PTEN: Phosphatase and tensin homolog; mTOR: Mammalian target of rapamycin.
Paper: Recent updates of precision therapy for gastric cancer: Towards optimal tailored management. Moon Kyung Joo, et al. World J Gastroenterol. 2016 May 21;22(19):4638-4650. PMC4870071, F1
Pathway figure: Hepatocyte growth factor/mesenchymal epithelial transition factor and phosphoinositide 3-kinase/Akt/mammalian target of rapamycin pathway, and their inhibitors evaluated in gastric cancer patients
